Regulon: Cobalamin regulon
Organism: Burkholderia glumae BGR1
Source: RegPrecise 3
Regulator type: RNA regulatory element
Size: 22 genes in 6 operons
Method: comparative genomics reconstruction; positions are relative to the first gene's start codon
Biological process: Cobalamin biosynthesis
Effector: Adenosylcobalamin
Regulator family: RF00174
Regulog: Cobalamin - Burkholderia

Regulated operons:
- cobG-cbiC-cbiL-cbiGH. Element: ATACAGCCTCGTTCG... at -422 (score 25.5). Genes: cobG (bglu_1g18430): Cobalamin biosynthesis protein CobG; cbiC (bglu_1g18440): Cobalt-precorrin-8x methylmutase (EC 5.4.1.2); cbiL (bglu_1g18450): Cobalt-precorrin-2 C20-methyltransferase (EC 2.1.1.130); cbiGH (bglu_1g18460): Cobalamin biosynthesis protein CbiG / Cobalt-precorrin-3b C17-methyltransferase.
- bglu_2g19320-cbtA. Element: AGCCGGTGTGAATCC... at -142 (score 31.1). Genes: bglu_2g19320: hypothetical protein; cbtA (bglu_2g19310): Predicted cobalt transporter CbtA.
- cobW-cobN-chlI-chlD. Element: CTACACTCGCAGCCG... at -435 (score 28.5). Genes: cobW (bglu_1g18530): CobW GTPase involved in cobalt insertion for B12 biosynthesis; cobN (bglu_1g18520): CobN component of cobalt chelatase involved in B12 biosynthesis; chlI (bglu_1g18510): ChlI component of cobalt chelatase involved in B12 biosynthesis; chlD (bglu_1g18500): ChlD component of cobalt chelatase involved in B12 biosynthesis.
- btuB-btuC-cobT-cobS-cobC. Element: CTTCGGTGCATGCGT... at -344 (score 17.3). Genes: btuB (bglu_1g28210): Outer membrane vitamin B12 receptor BtuB; btuC (bglu_1g28200): ABC-type cobalamin transport system, permease component; cobT (bglu_1g28190): Nicotinate-nucleotide--dimethylbenzimidazole phosphoribosyltransferase (EC 2.4.2.21); cobS (bglu_1g28180): Cobalamin-5-phosphate synthase CobS; cobC (bglu_1g28170): Alpha-ribazole-5'-phosphate phosphatase (EC 3.1.3.73).
- btuB2-btuD-btuF-btuC. Element: CGGAAGCGGGTGAAA... at -459 (score 33.8). Genes: btuB2 (bglu_2g14800): Outer membrane (iron.B12.siderophore.hemin) receptor; btuD (bglu_2g14790): ABC transporter (iron.B12.siderophore.hemin) , ATP-binding component; btuF (bglu_2g14780): Periplasmic binding protein; btuC (bglu_2g14770): ABC transporter (iron.B12.siderophore.hemin) , permease component.
- cbiG-btuR-cbiA. Element: ATCGACGAACGCCAC... at -316 (score 18.1). Genes: cbiG (bglu_1g18540): Cobalamin biosynthesis protein CbiG; btuR (bglu_1g18550): Cob(I)alamin adenosyltransferase (EC 2.5.1.17); cbiA (bglu_1g18560): Cobyrinic acid A,C-diamide synthase.
